3-deoxy-D-manno-octulosonate biosynthesis in Nitratidesulfovibrio vulgaris (strain ATCC 29579 / DSM 644 / CCUG 34227 / NCIMB 8303 / VKM B-1760 / Hildenborough) (Desulfovibrio vulgaris)

Class: Carbohydrate biosynthesis

Sub-pathway: 3-deoxy-D-manno-octulosonate from D-ribulose 5-phosphate
Step 2 of 3: 2-dehydro-3-deoxyphosphooctonate aldolase, gene kdsA (DVU_1624), UniProt P61654, EC 2.5.1.55
  D-arabinose 5-phosphate + phosphoenolpyruvate + H2O = 3-deoxy-alpha-D-manno-2-octulosonate-8-phosphate + phosphate [RHEA:14053]
  Location: Cytoplasm
  Evidence for the pathway: by sequence model
